Organism: Clostridium tetani (strain Massachusetts / E88)

Member: Galactokinase, gene galK (CTC_00865), UniProt Q896X8, EC 2.7.1.6
  alpha-D-galactose + ATP = alpha-D-galactose 1-phosphate + ADP + H(+) [RHEA:13553]
  Location: Cytoplasm
  Function: Catalyzes the transfer of the gamma-phosphate of ATP to D-galactose to form alpha-D-galactose-1-phosphate (Gal-1-P).
  Evidence for the pathway: by sequence model

Pathway: galactose metabolism (carbohydrate metabolism) in Clostridium tetani (strain Massachusetts / E88).
